MNXR132140: 4-hydroxybenzoyl-CoA thioesterase

Reaction: 4-hydroxybenzoate + (R)-pantetheine = 4-Hydroxybenzoyl-pantetheine + H2O
Not balanced or not checked.
EC numbers: 3.1.2.23 (4-hydroxybenzoyl-CoA thioesterase)

The same reaction in each source database:
- SABIO-RK 13566: H2O + 4-Hydroxybenzoyl-pantetheine = 4-Hydroxybenzoate + Pantetheine
